Reaction: ATP + 17-(4-Hydroxyphenyl)heptadecanoate <=> Diphosphate + 17-(4-Hydroxyphenyl)heptadecanoyl adenylate
KEGG reaction R11537

Equation:
ATP + 17-(4-Hydroxyphenyl)heptadecanoate <=> Diphosphate + 17-(4-Hydroxyphenyl)heptadecanoyl adenylate

Compounds:
  ATP (C00002, C10H16N5O13P3)
  Diphosphate (C00013, H4P2O7)
  17-(4-Hydroxyphenyl)heptadecanoyl adenylate (C21445, C33H50N5O9P)
  17-(4-Hydroxyphenyl)heptadecanoate (C21446, C23H38O3)

Substrate-product pairs:
  17-(4-Hydroxyphenyl)heptadecanoyl adenylate / 17-(4-Hydroxyphenyl)heptadecanoate (RC00043)

Enzymes:
  4-hydroxyphenylalkanoate adenylyltransferase FadD29 (EC 6.2.1.51)

Orthologs:
  4-hydroxyphenylalkanoate adenylyltransferase (fadD29, K21059)

Comment:
  the first step of the two-step reaction (see R11922, R11537+R11923)

Cross-references:
  RHEA: 49367
